# ATP:sedoheptulose 1-phosphotransferase
KEGG reaction R03819

## Equation
ATP + Sedoheptulose <=> ADP + Sedoheptulose 1-phosphate

## Compounds
* ATP (C00002, C10H16N5O13P3)
* ADP (C00008, C10H15N5O10P2)
* Sedoheptulose (C02076, C7H14O7)
* Sedoheptulose 1-phosphate (C06222, C7H15O10P)

## Substrate-product pairs
* ATP / ADP (RC00002)
* Sedoheptulose / Sedoheptulose 1-phosphate (RC00608)

## Enzymes
* ketohexokinase (EC 2.7.1.3)

## Orthologs
* ketohexokinase (KHK, K00846): human KHK

## References
* Kardon T et al. Characterization of mammalian sedoheptulokinase and mechanism of formation of erythritol in sedoheptulokinase deficiency. FEBS Lett 582:3330-4 (2008) PMID:18775706
